HRK1 (SGD:S000005793)
Organism: Saccharomyces cerevisiae S288C
Type: Gene Ontology causal activity model

Annotated activities:
- HRK1 acts in intracellular monoatomic ion homeostasis [mutant phenotype: PMID 11003661]
- HRK1 has protein kinase activity [high throughput direct assay: PMID 16319894]
- HRK1 has protein serine/threonine kinase activity [sequence similarity: PMID 20404084]
Other statements:
- HRK1 (located in cytoplasm) [high throughput direct assay: PMID 14562095]